autoinducer AI-1 biosynthesis (MetaCyc pathway; reactions matched in BKMS-react)

1. an acyl-[acyl-carrier protein] + S-adenosyl-L-methionine = an [acyl-carrier protein] + S-methyl-5'-thioadenosine + an N-acyl-L-homoserine lactone
   enzyme: acyl-homoserine-lactone synthase (EC 2.3.1.184)
   note: natural substrates, generic, protein
   ids: KEGG R08940; MetaCyc 2.3.1.184-RXN; BRENDA BR48844
Gene names in square brackets are Swiss-Prot proteins with that EC number.